Organism: Homo sapiens
Type: enzyme
EC: 2.4.1.165
Location: Golgi apparatus membrane; Single-pass type II membrane protein (Potential)
General function: Involved in transferase activity, transferring hexosyl groups
Specific function: Involved in the synthesis of the Sd(a) antigen (Sia- alpha2,3-[GalNAc-beta1,4]Gal-beta1,4-GlcNAc), a carbohydrate determinant expressed on erythrocytes, the colonic mucosa and other tissues. Transfers a beta-1,4-linked GalNAc to the galactose residue of an alpha-2,3-sialylated chain
Domains: Glycos_transf_2 (PF00535)

Associated metabolites
N-Acetylgalactosamine

Gene Ontology
Component: integral to golgi membrane; intrinsic to golgi membrane; cell part; intrinsic to membrane; membrane part; intrinsic to organelle membrane
Function: catalytic activity; transferase activity; transferase activity, transferring glycosyl groups; transferase activity, transferring hexosyl groups
Process: primary metabolic process; lipid glycosylation; lipid modification; metabolic process; lipid metabolic process; cellular lipid metabolic process

References
PMID 15489334, PMID 16625196, PMID 16959974, PMID 12678917, PMID 14688233

Protein: Beta-1,4 N-acetylgalactosaminyltransferase 2 (gene B4GALNT2, UniProt Q8NHY0, HMDBP09214, locus 17q21.32); also called Sd(a) beta-1,4-GalNAc transferase, UDP-GalNAc:Neu5Aca2-3Galb-R b1,4-N-acetylgalactosaminyltransferase